# DNA-directed RNA polymerase I subunit RPA49 (gene POLR1E, UniProt Q9GZS1, HMDBP00756, locus 9p13.2); also called DNA-directed RNA polymerase I subunit E, RNA polymerase I subunit A49, RNA polymerase I-associated factor 1, RNA polymerase I-associated factor 53

Organism: Homo sapiens
Type: enzyme
Location: Nucleus; nucleolus
General function: Involved in DNA binding
Specific function: DNA-dependent RNA polymerase catalyzes the transcription of DNA into RNA using the four ribonucleoside triphosphates as substrates. Component of RNA polymerase I which synthesizes ribosomal RNA precursors. Appears to be involved in the formation of the initiation complex at the promoter by mediating the interaction between Pol I and UBTF/UBF (By similarity).
Domains: RNA_pol_I_A49 (PF06870)

## Reactions
reaction R00435 (experimental data)
reaction R00441 (experimental data)
reaction R00442 (experimental data)
reaction R00443 (experimental data)

## Associated metabolites
Cytidine triphosphate; Pyrophosphate; Uridine triphosphate; Adenosine triphosphate; Guanosine triphosphate; Phosphate

## Pathways
Purine metabolism (map00230); Pyrimidine metabolism (map00240); RNA polymerase (map03020)

## Gene Ontology
Biological process: rRNA transcription
Cellular component: nucleolus; cell junction; cytoplasm
Component: organelle; membrane-bounded organelle; intracellular membrane-bounded organelle; nucleus
Function: catalytic activity; transferase activity; transferase activity, transferring phosphorus-containing groups; nucleic acid binding; binding; dna-directed rna polymerase activity; dna binding; rna polymerase activity; nucleotidyltransferase activity
Molecular function: DNA binding; DNA-directed RNA polymerase activity
Process: cellular macromolecule biosynthetic process; macromolecule biosynthetic process; biosynthetic process; metabolic process; transcription

## References
PMID 14702039, PMID 15489334, PMID 18669648, PMID 15164053, PMID 16809778, PMID 12429849